Organism: Homo sapiens
Type: enzyme
EC: 2.3.1.26
Location: Endoplasmic reticulum membrane; Multi-pass membrane protein
General function: Involved in acyl-CoA binding
Specific function: Plays a role in lipoprotein assembly and dietary cholesterol absorption. In addition to its acyltransferase activity, it may act as a ligase. May provide cholesteryl esters for lipoprotein secretion from hepatocytes and intestinal mucosa.
Domains: MBOAT (PF03062)

Reactions:
Acyl-CoA+Cholesterol = Coenzyme A+cholesterol ester (experimental data; R01461)

Pathways:
Steroid biosynthesis (map00100)

Associated metabolites:
CE(18:2(9Z,12Z)); CE(16:1(9Z)); CE(16:0); CE(18:1(9Z)); CE(12:0); CE(5:0); CE(10:0); Cholesteryl acetate; CE(18:1(11Z)); CE(20:1(11Z)); CE(14:0); CE(20:4(5Z,8Z,11Z,14Z)); CE(22:0); CE(24:1(15Z)); CE(22:4(7Z,10Z,13Z,16Z)); CE(20:5(5Z,8Z,11Z,14Z,17Z)); CE(22:6(4Z,7Z,10Z,13Z,16Z,19Z)); CE(20:2(6Z,9Z)); CE(20:3(8Z,11Z,14Z)); CE(22:2(13Z,16Z)); CE(19:0); CE(20:0); CE(14:1(9Z)); CE(18:0); CE(18:3(6Z,9Z,12Z)); CE(18:3(9Z,12Z,15Z)); CE(20:4(8Z,11Z,14Z,17Z)); CE(22:1(13Z)); CE(20:3(5Z,8Z,11Z)); CE(22:5(4Z,7Z,10Z,13Z,16Z)); CE(22:5(7Z,10Z,13Z,16Z,19Z)); CE(24:0); Cholesterol; Coenzyme A; Palmityl-CoA; Heptadecanoyl CoA; Stearoyl-CoA; Eicosanoyl-CoA; Acetyl-CoA; Propionyl-CoA; Butyryl-CoA; Pentanoyl-CoA; Heptanoyl-CoA; Octanoyl-CoA; Nonanoyl-CoA; Decanoyl-CoA (n-C10:0CoA); Undecanoyl-CoA; Lauroyl-CoA; Tetracosanoyl-CoA; Crotonoyl-CoA; Glutaconyl-CoA; trans-2-Hexenoyl-CoA; (2E)-Octenoyl-CoA; (2E)-Decenoyl-CoA; (2E)-Tetradecenoyl-CoA; 3Z-dodecenoyl-CoA; (2E)-Dodecenoyl-CoA; Isobutyryl-CoA; 2-Methylhexanoyl-CoA; Isovaleryl-CoA; Pristanoyl-CoA; 2-Methylbutyryl-CoA; Acrylyl-CoA; (2E)-Hexadecenoyl-CoA; trans-Octadec-2-enoyl-CoA; Hexanoyl-CoA

Gene Ontology:
Biological process: very-low-density lipoprotein particle assembly; cholesterol homeostasis; cholesterol metabolic process; intestinal cholesterol absorption; macrophage derived foam cell differentiation; cholesterol efflux; cholesterol esterification
Cellular component: brush border; endoplasmic reticulum membrane; integral to membrane
Molecular function: cholesterol O-acyltransferase activity; fatty-acyl-CoA binding; cholesterol binding

References:
PMID 15489334, PMID 9756920, PMID 10846185, PMID 11325614, PMID 11401500

Protein: Sterol O-acyltransferase 2 (gene SOAT2, UniProt O75908, HMDBP00499, locus 12q13.13); also called ACAT-2, Acyl-coenzyme A:cholesterol acyltransferase 2, Cholesterol acyltransferase 2